amarogentin
Homo sapiens, Comparative Toxicogenomics Database, MeSH C102609

Interactions in context:
- amarogentin binds to and results in increased activity of TAS2R50 protein (PMID 19817411)
